Scheme of the main functions affected by olive oil in L
Transcriptional Reprogramming at Genome-Scale of Lactobacillus plantarum WCFS1 in Response to Olive Oil Challenge. María Esteban-Torres, et al. Front Microbiol. 2017;8:244. PMC5313477, F3

Scheme of the main functions affected by olive oil in L. plantarum WCFS1. Functions that potentially intersect with the L. plantarum FAB pathway are shown inside the blue oval. Within the gray oval, functions typically involved in the stringent response (SR) are represented. Blue arrows (→) represent up-regulated functons; blue perpendicular bars (), down-regulated functions.
